Non-canonical TRAIL signaling pathway
Immunomodulatory Functions of TNF-Related Apoptosis-Inducing Ligand in Type 1 Diabetes. Marton Fogarasi, et al. Cells. 2024 Oct;13(20). PMC11506310, F2

Non-canonical TRAIL signaling pathway. Upon binding of TRAIL to its receptors, a secondary cytosolic complex is formed, consisting of FADD and caspase-8, which interact with RIPK1, tumor necrosis factor (TNF) receptor-associated factor 2 (TRAF2), and nuclear factor kappa light chain enhancer of activated B cells (NF-κB) essential modifier (NEMO). TRAF2 recruits cellular inhibitor of apoptosis proteins 1/2 (cIAP1/2) and the linear ubiquitin chain assembly complex (LUBAC), which attaches linear polyubiquitin chains to RIPK1. These complexes activate NF-κB, p38 MAPK, JNK, and ERK pathways. LUBAC is present in both complexes and aids in recruiting the IKK complex, leading to NF-κB activation. RIPK1 also triggers the activation of tyrosine-protein kinase SRC and STAT3, promoting cell invasion and migration. For a description of necroptosis, see the text

Possible Homo sapiens genes, matched automatically to the figure's text: RAC1, STAT3, SRC, RIPK1, FADD, TRAF2, RIPK3, MLKL, ATF2
